MNXR180100: rxn1469_c

Reaction: formate + NADP(+) + 4,4-dimethyl-5alpha-cholesta-8,14,24-trien-3beta-ol = O2 + lanosterol + NADPH
Not balanced or not checked.
EC numbers: 1.14.13.70 (Transferred entry: 1.14.14.154)

The same reaction in each source database:
- ModelSEED rxn32090 (rxn1469_c): NADPH + O2 + Lanosterol = NADP + Formate + 4 H+ + 4,4-Dimethyl-5alpha-cholesta-8,14,24-trien-3beta-ol
